Pathway: bacteriochlorophyll biosynthesis (light-independent)
Organism: Rubrivivax gelatinosus (strain NBRC 100245 / IL144)

Class: Porphyrin-containing compound metabolism

Member: Light-independent protochlorophyllide reductase subunit B, gene bchB (RGE_33470), UniProt Q9JPA3, EC 1.3.7.7
  chlorophyllide a + oxidized 2[4Fe-4S]-[ferredoxin] + 2 ADP + 2 phosphate = protochlorophyllide a + reduced 2[4Fe-4S]-[ferredoxin] + 2 ATP + 2 H2O [RHEA:28202]
  Cofactors: [4Fe-4S] cluster
  Evidence for the pathway: by sequence model
Member: Light-independent protochlorophyllide reductase iron-sulfur ATP-binding protein, gene bchL (RGE_33490), UniProt Q9JPA5, EC 1.3.7.7
  chlorophyllide a + oxidized 2[4Fe-4S]-[ferredoxin] + 2 ADP + 2 phosphate = protochlorophyllide a + reduced 2[4Fe-4S]-[ferredoxin] + 2 ATP + 2 H2O [RHEA:28202]
  Cofactors: [4Fe-4S] cluster
  Function: Component of the dark-operative protochlorophyllide reductase (DPOR) that uses Mg-ATP and reduced ferredoxin to reduce ring D of protochlorophyllide (Pchlide) to form chlorophyllide a (Chlide). This reaction is light-independent. The L component serves as a unique electron donor to the NB-component of the complex, and binds Mg-ATP.
  Evidence for the pathway: by sequence model
Member: Light-independent protochlorophyllide reductase subunit N, gene bchN (RGE_33460), UniProt Q9JPA2, EC 1.3.7.7
  chlorophyllide a + oxidized 2[4Fe-4S]-[ferredoxin] + 2 ADP + 2 phosphate = protochlorophyllide a + reduced 2[4Fe-4S]-[ferredoxin] + 2 ATP + 2 H2O [RHEA:28202]
  Cofactors: [4Fe-4S] cluster
  Function: Component of the dark-operative protochlorophyllide reductase (DPOR) that uses Mg-ATP and reduced ferredoxin to reduce ring D of protochlorophyllide (Pchlide) to form chlorophyllide a (Chlide). This reaction is light-independent. The NB-protein (BchN-BchB) is the catalytic component of the complex.
  Evidence for the pathway: by sequence model
